Pathway figure: Receptors and substances involved in metabolism that affect muscle protein synthesis and degradation in cancer cachexia
Paper: Molecular mechanisms of cancer cachexia-induced muscle atrophy. Wei Yang, et al. Mol Med Rep. 2020 Dec;22(6):4967-4980. PMC7646947, F3
Automatic matches of the figure's words to Homo sapiens gene names (unchecked): VDR, PDK4, IGF1

Caption: Receptors and substances involved in metabolism that affect muscle protein synthesis and degradation in cancer cachexia. In cancer cachexia, the overexpression of the VDR impairs muscle regeneration and causes protein degradation. Increased PDK4 expression directly promotes cancer cachexia-related changes in muscle metabolism and skeletal muscle atrophy. Furthermore, Ang II activates the UPS to induce protein degradation and inhibits the IGF-1 signaling pathway, thereby interfering with protein synthesis. VDR, vitamin D receptor; Ang II, angiotensin II; R, receptor; UPS, ubiquitin-proteasome system; IGF-1, insulin-like growth factor-1; PDK4, pyruvate dehydrogenase kinase 4.
